Relations of Homo sapiens MUTYH in Comparative Toxicogenomics Database, through Pathway Commons
This database curates links between chemicals and genes. Its gene-to-gene pairs are inferred by rule, often only because both genes are linked to the same chemical, so the cited papers may not show a direct effect.

MUTYH has its expression controlled by NOG [PMID 27188386]; PPARA [PMID 19710929].
MUTYH is affected by 2-methylcholine [PMID 21179406]; 4,4'-sulfonyldiphenol [PMID 31875995]; Arsenic [PMID 25304211]; FR900359 [PMID 37730182]; acrolein [PMID 32699268]; acrylamide [PMID 32763439]; alpha-pinene [PMID 32699268]; aristolochic acid A [PMID 33212167]; benzo[a]pyrene [PMID 27901495]; bisphenol A [PMID 31601247, 31875995]; bisphenol F [PMID 31875995]; bortezomib [PMID 17659339]; butan-1-ol [PMID 29432896]; cisplatin [PMID 27392435]; cobalt dichloride [PMID 19376846]; cyclosporin A [PMID 27989131]; dioxygen [PMID 25030372]; dorsomorphin [PMID 27188386]; ethanol [PMID 11566570]; methyl methanesulfonate [PMID 23649840]; myristicin [PMID 24792648]; ozone [PMID 32699268]; perfluorononanoic acid [PMID 32588087]; phenylmercury acetate [PMID 26272509, 27188386]; pinostrobin [PMID 37777166].
MUTYH is affected by pirinixic acid [PMID 19710929]; potassium bromate [PMID 22539617]; tetrachloromethane [PMID 11566570, 31150632]; urethane [PMID 28818685]; volatile organic compound [PMID 32699268].